Text mining of the figure suggests these Homo sapiens genes: TLR4, CXCL10, IFIT1, TIRAP, MYD88, TRAF3, TBK1, IRF3

Caption: Putative inhibitory effect of 8-HD in the IRF-3 signaling pathway. 8-HD inhibits IRF-3 activation and subsequently IRF-3-dependent gene transcription by direct suppression of kinase activity of IKKε and by interfering with complex formation composed of TRAF3, TANK, and IKKε.
Paper: Regulation of 8-Hydroxydaidzein in IRF3-Mediated Gene Expression in LPS-Stimulated Murine Macrophages. Nur Aziz, et al. Biomolecules. 2020 Feb;10(2):238. PMC7072285, F6
Pathway figure: Putative inhibitory effect of 8-HD in the IRF-3 signaling pathway
